# Metabolic pathways (part 22 of 40)
KEGG reference pathway map01100

UDP-GlcA/GalA biosynthesis, UDP-Glc => UDP-GlcA => UDP-GalA (module M00999):
Step 1: UDP-glucose <=> UDP-glucuronate. Reaction R00286 (UGDH), as in step 1 of module M00014.
Step 2: Reaction R01385: UDP-glucuronate <=> UDP-D-galacturonate [EC 5.1.3.6]. Catalysed by UDP-glucuronate 4-epimerase (GAE, cap1J, K08679).

UDP-QuiNAc biosynthesis, UDP-GlcNAc => UDP-QuiNAc (module M01009):
Step 1: UDP-N-acetyl-alpha-D-glucosamine <=> UDP-2-acetamido-4-dehydro-2,6-dideoxyglucose. Reaction R10266 (pglF, wbpM, elg1, pdeG), as in step 1 of module M01012.
Step 2: UDP-2-acetamido-4-dehydro-2,6-dideoxyglucose <=> UDP-2-acetamido-2,6-dideoxy-alpha-D-glucose. Reaction R12556: UDP-2-acetamido-4-dehydro-2,6-dideoxyglucose + NADPH + H+ <=> UDP-2-acetamido-2,6-dideoxy-alpha-D-glucose + NADP+ [EC 1.1.1.426, 1.1.1.-]. Catalysed by UDP-N-acetyl-alpha-D-quinovosamine dehydrogenase (wbpV, wreQ, K24310); UDP-4-keto-6-deoxy-GlcNAc-4-reductase (preQ, K24311). Alternatively: Reaction R12760: UDP-2-acetamido-4-dehydro-2,6-dideoxyglucose + NADH + H+ <=> UDP-2-acetamido-2,6-dideoxy-alpha-D-glucose + NAD+ [EC 1.1.1.426]. Catalysed by UDP-N-acetyl-alpha-D-quinovosamine dehydrogenase (wbpV, wreQ, K24310).

UDP-ManNAcA biosynthesis, UDP-GlcNAc => UDP-ManNAcA (module M01014):
Step 1: Reaction R00420: UDP-N-acetyl-alpha-D-glucosamine <=> UDP-N-acetyl-D-mannosamine [EC 5.1.3.14]. Catalysed by UDP-N-acetylglucosamine 2-epimerase (non-hydrolysing) (wecB, K01791).
Step 2: UDP-N-acetyl-D-mannosamine <=> UDP-N-acetyl-D-mannosaminouronate. Reaction R03317: UDP-N-acetyl-D-mannosamine + 2 NAD+ + H2O <=> UDP-N-acetyl-D-mannosaminouronate + 2 NADH + 2 H+ [EC 1.1.1.336]. Catalysed by UDP-N-acetyl-D-mannosaminuronic acid dehydrogenase (wecC, K02472).

UDP-Galf biosynthesis, UDP-Glc => UDP-Galf (module M01004):
Step 1: UDP-glucose <=> UDP-alpha-D-galactose. Reaction R00291 (galE, capD), as in step 4 of module M00632.
Step 2: Reaction R00505: UDP-alpha-D-galactose <=> UDP-alpha-D-galactofuranose [EC 5.4.99.9]. Catalysed by UDP-galactopyranose mutase (glf, K01854); UDP-galactopyranose mutase (UGM, K28214).

GDP-L-Fuc biosynthesis, L-Fuc => GDP-L-Fuc (module M01001):
Step 1: L-Fucose <=> L-Fucose 1-phosphate. Reaction R03161: ATP + L-Fucose <=> ADP + L-Fucose 1-phosphate [EC 2.7.1.52]. Catalysed by fucokinase (FUK, K05305); fucokinase / fucose-1-phosphate guanylyltransferase (FKGP, fkp, K25314); arabinokinase / fucokinase / arabinose-1-phosphate guanylyltransferase / fucose-1-phosphate guanylyltransferase (AFKP80, K25315).
Step 2: L-Fucose 1-phosphate <=> GDP-L-fucose. Reaction R01951: GTP + L-Fucose 1-phosphate <=> Diphosphate + GDP-L-fucose [EC 2.7.7.30]. Catalysed by fucose-1-phosphate guanylyltransferase (FPGT, K00976); fucokinase / fucose-1-phosphate guanylyltransferase (FKGP, fkp, K25314); arabinokinase / fucokinase / arabinose-1-phosphate guanylyltransferase / fucose-1-phosphate guanylyltransferase (AFKP80, K25315).

GDP-D-Rha biosynthesis, GDP-Man => GDP-D-Rha (module M01018):
Step 1: GDP-mannose <=> GDP-4-dehydro-6-deoxy-D-mannose. Reaction R00888 (gmd), as in step 4 of module M01006.
Step 2: GDP-4-dehydro-6-deoxy-D-mannose <=> GDP-6-deoxy-D-mannose. Reaction R03397: GDP-6-deoxy-D-mannose + NAD+ <=> GDP-4-dehydro-6-deoxy-D-mannose + NADH + H+ [EC 1.1.1.187, 1.1.1.281]. Catalysed by GDP-4-dehydro-6-deoxy-D-mannose reductase (rmd, K15856). Alternatively: Reaction R03399: GDP-6-deoxy-D-mannose + NADP+ <=> GDP-4-dehydro-6-deoxy-D-mannose + NADPH + H+ [EC 1.1.1.187, 1.1.1.281]. Catalysed by GDP-4-dehydro-6-deoxy-D-mannose reductase (rmd, K15856).

GDP-6-deoxy-Tal biosynthesis, GDP-Man => GDP-6-deoxy-Tal (module M01019):
Step 1: GDP-mannose <=> GDP-4-dehydro-6-deoxy-D-mannose. Reaction R00888 (gmd), as in step 4 of module M01006.
Step 2: GDP-4-dehydro-6-deoxy-D-mannose <=> GDP-6-deoxy-D-talose. Reaction R03396: GDP-6-deoxy-D-talose + NAD+ <=> GDP-4-dehydro-6-deoxy-D-mannose + NADH + H+ [EC 1.1.1.135, 1.1.1.187]. Catalysed by GDP-6-deoxy-D-talose 4-dehydrogenase (tld, K22252). Alternatively: Reaction R03398: GDP-6-deoxy-D-talose + NADP+ <=> GDP-4-dehydro-6-deoxy-D-mannose + NADPH + H+ [EC 1.1.1.135, 1.1.1.187]. Catalysed by GDP-6-deoxy-D-talose 4-dehydrogenase (tld, K22252).

UDP-XylNAc biosynthesis, UDP-GlcNAc => UDP-XylNAc (module M01005):
Step 1: UDP-N-acetyl-alpha-D-glucosamine <=> UDP-N-acetyl-2-amino-2-deoxy-D-glucuronate. Reaction R00421 (wbpO, wbpA, tviB), as in step 1 of module M01035.
Step 2: UDP-N-acetyl-2-amino-2-deoxy-D-glucuronate <=> UDP-N-acetyl-alpha-D-xylosamine. Reaction R13350: UDP-N-acetyl-2-amino-2-deoxy-D-glucuronate <=> UDP-N-acetyl-alpha-D-xylosamine + CO2 [EC 4.1.1.128]. Catalysed by UDP-N-acetyl-alpha-D-glucosaminuronate decarboxylase (wcaG, K27853).

beta-Oxidation, acyl-CoA synthesis (module M00086):
Step 1: Hexadecanoic acid <=> Palmitoyl-CoA. Reaction R01280: ATP + Hexadecanoic acid + CoA <=> AMP + Palmitoyl-CoA + Diphosphate [EC 6.2.1.3]. Catalysed by long-chain-fatty-acid---CoA ligase (ACSL, fadD, K01897); long-chain-fatty-acid---CoA ligase (ACSBG, K15013); long-chain-fatty-acid---CoA ligase (fadD13, K28161).

NADH:ubiquinone oxidoreductase, mitochondria (module M00142):
Step 1: Ubiquinone + NADH + H+ => Ubiquinol + NAD+. Reaction R11945: Ubiquinone + NADH + H+ + 4 H+ <=> Ubiquinol + NAD+ + 4 H+ [EC 7.1.1.2]. Catalysed by NADH-quinone oxidoreductase subunit A (nuoA, K00330); NADH-quinone oxidoreductase subunit B (nuoB, K00331); NADH-quinone oxidoreductase subunit C (nuoC, K00332); NADH-quinone oxidoreductase subunit D (nuoD, K00333); NADH-quinone oxidoreductase subunit E (nuoE, K00334); NADH-quinone oxidoreductase subunit F (nuoF, K00335); NADH-quinone oxidoreductase subunit G (nuoG, K00336); NADH-quinone oxidoreductase subunit H (nuoH, K00337); NADH-quinone oxidoreductase subunit I (nuoI, K00338); NADH-quinone oxidoreductase subunit J (nuoJ, K00339); NADH-quinone oxidoreductase subunit K (nuoK, K00340); NADH-quinone oxidoreductase subunit L (nuoL, K00341); NADH-quinone oxidoreductase subunit M (nuoM, K00342); NADH-quinone oxidoreductase subunit N (nuoN, K00343); NADH-ubiquinone oxidoreductase chain 1 (ND1, K03878); NADH-ubiquinone oxidoreductase chain 2 (ND2, K03879); NADH-ubiquinone oxidoreductase chain 3 (ND3, K03880); NADH-ubiquinone oxidoreductase chain 4 (ND4, K03881); NADH-ubiquinone oxidoreductase chain 4L (ND4L, K03882); NADH-ubiquinone oxidoreductase chain 5 (ND5, K03883); NADH-ubiquinone oxidoreductase chain 6 (ND6, K03884); NADH dehydrogenase (ubiquinone) Fe-S protein 1 (NDUFS1, K03934); NADH dehydrogenase (ubiquinone) Fe-S protein 2 (NDUFS2, K03935); NADH dehydrogenase (ubiquinone) Fe-S protein 3 (NDUFS3, K03936); NADH dehydrogenase (ubiquinone) Fe-S protein 7 (NDUFS7, K03940); NADH dehydrogenase (ubiquinone) Fe-S protein 8 (NDUFS8, K03941); NADH dehydrogenase (ubiquinone) flavoprotein 1 (NDUFV1, K03942); NADH dehydrogenase (ubiquinone) flavoprotein 2 (NDUFV2, K03943); NAD(P)H-quinone oxidoreductase subunit 1 (ndhA, K05572); NAD(P)H-quinone oxidoreductase subunit 2 (ndhB, K05573); NAD(P)H-quinone oxidoreductase subunit 3 (ndhC, K05574); NAD(P)H-quinone oxidoreductase subunit 4 (ndhD, K05575); NAD(P)H-quinone oxidoreductase subunit 4L (ndhE, K05576); NAD(P)H-quinone oxidoreductase subunit 5 (ndhF, K05577); NAD(P)H-quinone oxidoreductase subunit 6 (ndhG, K05578); NAD(P)H-quinone oxidoreductase subunit H (ndhH, K05579); NAD(P)H-quinone oxidoreductase subunit I (ndhI, K05580); NAD(P)H-quinone oxidoreductase subunit J (ndhJ, K05581); NAD(P)H-quinone oxidoreductase subunit K (ndhK, K05582); NAD(P)H-quinone oxidoreductase subunit L (ndhL, K05583); NAD(P)H-quinone oxidoreductase subunit M (ndhM, K05584); NAD(P)H-quinone oxidoreductase subunit N (ndhN, K05585); bidirectional [NiFe] hydrogenase diaphorase subunit (hoxE, K05586); bidirectional [NiFe] hydrogenase diaphorase subunit (hoxF, K05587); bidirectional [NiFe] hydrogenase diaphorase subunit (hoxU, K05588); NADH-quinone oxidoreductase subunit C/D (nuoCD, K13378); NADH-quinone oxidoreductase subunit B/C/D (nuoBCD, K13380); NADH-quinone oxidoreductase subunit L/M (nuoLM, K15863).

Succinate dehydrogenase (ubiquinone) (module M00148):
Step 1: Reaction R13223: Ubiquinone + Succinate <=> Ubiquinol + Fumarate [EC 1.3.5.1]. Catalysed by succinate dehydrogenase (ubiquinone) flavoprotein subunit (SDHA, SDH1, K00234); succinate dehydrogenase (ubiquinone) iron-sulfur subunit (SDHB, SDH2, K00235).

PRPP biosynthesis, ribose-5P => PRPP (module M00005):
Step 1: D-Ribose 5-phosphate <=> 5-Phospho-alpha-D-ribose 1-diphosphate. Reaction R01049: ATP + D-Ribose 5-phosphate <=> AMP + 5-Phospho-alpha-D-ribose 1-diphosphate [EC 2.7.6.1]. Catalysed by ribose-phosphate pyrophosphokinase (PRPS, prsA, K00948).

Sulfur oxidation, SOX system, thiosulfate => sulfate (module M00595):
Step 1: Thiosulfate <=> Sulfate. Reaction R10151: Thiosulfate + 5 H2O + 8 Ferricytochrome c <=> 2 Sulfate + 8 Ferrocytochrome c + 10 H+. Catalysed by L-cysteine S-thiosulfotransferase (soxA, K17222); L-cysteine S-thiosulfotransferase (soxX, K17223); S-sulfosulfanyl-L-cysteine sulfohydrolase (soxB, K17224); sulfane dehydrogenase subunit SoxC (soxC, K17225); sulfur-oxidizing protein SoxY (soxY, K17226); sulfur-oxidizing protein SoxZ (soxZ, K17227); S-disulfanyl-L-cysteine oxidoreductase SoxD (soxD, K22622).

Anthranilate degradation, anthranilate => catechol (module M00637):
Step 1: Anthranilate <=> Catechol. Reaction R00823: Anthranilate + Oxygen + NADH + H+ <=> Catechol + Ammonia + CO2 + NAD+ [EC 1.14.12.1]. Catalysed by anthranilate 1,2-dioxygenase (deaminating, decarboxylating) large subunit (antA, K05599); anthranilate 1,2-dioxygenase (deaminating, decarboxylating) small subunit (antB, K05600); anthranilate 1,2-dioxygenase reductase component (antC, K11311); anthranilate 1,2-dioxygenase large subunit (andAc, K16319); anthranilate 1,2-dioxygenase small subunit (andAd, K16320); anthranilate 1,2-dioxygenase ferredoxin component (andAb, K18248); anthranilate 1,2-dioxygenase ferredoxin reductase component (andAa, K18249). Alternatively: Reaction R00825: Anthranilate + Oxygen + NADPH + H+ <=> Catechol + Ammonia + CO2 + NADP+ [EC 1.14.12.1]. Catalysed by anthranilate 1,2-dioxygenase (deaminating, decarboxylating) large subunit (antA, K05599); anthranilate 1,2-dioxygenase (deaminating, decarboxylating) small subunit (antB, K05600); anthranilate 1,2-dioxygenase reductase component (antC, K11311); anthranilate 1,2-dioxygenase large subunit (andAc, K16319); anthranilate 1,2-dioxygenase small subunit (andAd, K16320); anthranilate 1,2-dioxygenase ferredoxin component (andAb, K18248); anthranilate 1,2-dioxygenase ferredoxin reductase component (andAa, K18249).

N-glycosylation by oligosaccharyltransferase (module M00072):
Step 1: (Glc)3 (GlcNAc)2 (Man)9 (PP-Dol)1 + Protein asparagine <=> Dolichyl diphosphate + (Glc)3 (GlcNAc)2 (Man)9 (Asn)1. Reaction R05976: Protein asparagine + G00008 <=> Dolichyl diphosphate + G00009 [EC 2.4.99.18]. Catalysed by dolichyl-diphosphooligosaccharide---protein glycosyltransferase subunit 4 (OST4, K00730); dolichyl-diphosphooligosaccharide---protein glycosyltransferase (STT3, K07151); dolichyl-diphosphooligosaccharide---protein glycosyltransferase subunit 1 (ribophorin I) (RPN1, OST1, K12666); dolichyl-diphosphooligosaccharide---protein glycosyltransferase subunit 2 (ribophorin II) (RPN2, SWP1, K12667); dolichyl-diphosphooligosaccharide---protein glycosyltransferase subunit DAD1/OST2 (DAD1, OST2, K12668); dolichyl-diphosphooligosaccharide---protein glycosyltransferase subunit 3/6 (OST3_6, K12669); dolichyl-diphosphooligosaccharide---protein glycosyltransferase subunit DDOST/WBP1 (DDOST, WBP1, K12670); dolichyl-diphosphooligosaccharide---protein glycosyltransferase subunit 5 (OST5, K12691); transmembrane protein 258 (TMEM258, K26502); dolichyl-diphosphooligosaccharide--protein glycosyltransferase subunit KCP2 (KRTCAP2, KCP2, K28202).

F-type ATPase, prokaryotes and chloroplasts (module M00157):
Step 1: ADP + Orthophosphate <=> ATP + H2O. Reaction R00086: ATP + H2O <=> ADP + Orthophosphate [EC 3.6.1.15, 3.6.1.5, 3.6.1.8, 7.1.2.2, 3.6.1.-]. Catalysed by adenosinetriphosphatase (ENTPD2, K01509); apyrase (ENTPD1_3_8, CD39, K01510); nucleoside-triphosphatase (NTPCR, K06928); apyrase (APY, K14641); Golgi apyrase (YND1, K14642).

Cytochrome b6f complex (module M00162):
Step 1: Plastoquinol + Oxidized plastocyanin => Plastoquinone + Reduced plastocyanin. Reaction R03817: Plastoquinol + 2 Oxidized plastocyanin + 2 H+ <=> Plastoquinone + 2 Reduced plastocyanin + 4 H+ [EC 7.1.1.6]. Catalysed by cytochrome b6-f complex iron-sulfur subunit (petC, K02636).

Photosystem II (module M00161):
Step 1: Plastoquinone + H2O => Plastoquinol + Oxygen. Reaction R09503: 2 H2O + 2 Plastoquinone + 4 hn <=> Oxygen + 2 Plastoquinol [EC 1.10.3.9]. Catalysed by photosystem II P680 reaction center D1 protein (psbA, K02703); photosystem II P680 reaction center D2 protein (psbD, K02706).

Salicylate degradation, salicylate => gentisate (module M00638):
Step 1: Salicylate <=> 2,5-Dihydroxybenzoate. Reaction R07709: Salicylate + NADH + Oxygen + H+ <=> 2,5-Dihydroxybenzoate + NAD+ + H2O [EC 1.14.13.172]. Catalysed by naphthalene 1,2-dioxygenase ferredoxin component (nahAb, nagAb, K14578); naphthalene 1,2-dioxygenase ferredoxin reductase component (nahAa, nagAa, K14581); salicylate 5-hydroxylase large subunit (nagG, K18242); salicylate 5-hydroxylase small subunit (nagH, K18243). Alternatively: Reaction R07710: Salicylate + NADPH + Oxygen + H+ <=> 2,5-Dihydroxybenzoate + NADP+ + H2O [EC 1.14.13.172]. Catalysed by naphthalene 1,2-dioxygenase ferredoxin component (nahAb, nagAb, K14578); naphthalene 1,2-dioxygenase ferredoxin reductase component (nahAa, nagAa, K14581); salicylate 5-hydroxylase large subunit (nagG, K18242); salicylate 5-hydroxylase small subunit (nagH, K18243).

Photosystem I (module M00163):
Step 1: Reduced plastocyanin + Oxidized ferredoxin => Oxidized plastocyanin + Reduced ferredoxin. Reaction R09542: Reduced plastocyanin + Oxidized ferredoxin + hn <=> Oxidized plastocyanin + Reduced ferredoxin [EC 1.97.1.12]. Catalysed by photosystem I P700 chlorophyll a apoprotein A1 (psaA, K02689); photosystem I P700 chlorophyll a apoprotein A2 (psaB, K02690); photosystem I iron-sulfur center (psaC, K02691).

Pyridoxal phosphate biosynthesis, R5P + glyceraldehyde-3P + glutamine => pyridoxal-P (module M00916):
Step 1: D-Ribose 5-phosphate + D-Glyceraldehyde 3-phosphate + L-Glutamine <=> Pyridoxal phosphate. Reaction R10089: D-Ribose 5-phosphate + D-Glyceraldehyde 3-phosphate + L-Glutamine <=> Pyridoxal phosphate + L-Glutamate + 3 H2O + Orthophosphate [EC 4.3.3.6]. Catalysed by pyridoxal 5'-phosphate synthase pdxS subunit (pdxS, pdx1, K06215); pyridoxal 5'-phosphate synthase pdxT subunit (pdxT, pdx2, K08681).

Sulfide oxidation, sulfide => sulfur (module M00985):
Step 1: Hydrogen sulfide <=> Sulfur. Reaction R09499: Hydrogen sulfide + 2 Ferricytochrome c <=> Sulfur + 2 Ferrocytochrome c + 2 H+ [EC 1.8.2.3]. Catalysed by sulfide dehydrogenase [flavocytochrome c] flavoprotein chain (fccB, K17229); cytochrome subunit of sulfide dehydrogenase (fccA, K17230).

Sulfur reduction, sulfur => sulfide (module M00986):
Step 1: Sulfur <=> Hydrogen sulfide. Reaction R03533: Sulfur + Reduced acceptor <=> Hydrogen sulfide + Acceptor. Catalysed by sulfur reductase molybdopterin subunit (sreA, K17219); sulfur reductase FeS subunit (sreB, K17220); sulfur reductase membrane anchor (sreC, K17221).

Lysine degradation, lysine => saccharopine => acetoacetyl-CoA (module M00032):
Step 1: L-Lysine <=> N6-(L-1,3-Dicarboxypropyl)-L-lysine. Reaction R00716: N6-(L-1,3-Dicarboxypropyl)-L-lysine + NADP+ + H2O <=> L-Lysine + 2-Oxoglutarate + NADPH + H+ [EC 1.5.1.8]. Catalysed by alpha-aminoadipic semialdehyde synthase (AASS, K14157).
Step 2: N6-(L-1,3-Dicarboxypropyl)-L-lysine <=> L-2-Aminoadipate 6-semialdehyde. Reaction R02313: N6-(L-1,3-Dicarboxypropyl)-L-lysine + NAD+ + H2O <=> L-Glutamate + L-2-Aminoadipate 6-semialdehyde + NADH + H+ [EC 1.5.1.9]. Catalysed by alpha-aminoadipic semialdehyde synthase (AASS, K14157).
Step 3: L-2-Aminoadipate 6-semialdehyde <=> L-2-Aminoadipate. Reaction R03102: L-2-Aminoadipate 6-semialdehyde + NAD+ + H2O <=> L-2-Aminoadipate + NADH + H+ [EC 1.2.1.31]. Catalysed by aldehyde dehydrogenase family 7 member A1 (ALDH7A1, K14085). Alternatively: Reaction R03103: L-2-Aminoadipate 6-semialdehyde + NADP+ + H2O <=> L-2-Aminoadipate + NADPH + H+ [EC 1.2.1.31]. Catalysed by aldehyde dehydrogenase family 7 member A1 (ALDH7A1, K14085).
Step 4: L-2-Aminoadipate <=> 2-Oxoadipate. Reaction R01939 (AADAT, ARO8, LYSN, 2-aminoadipate transaminase), as in step 8 of module M00960.
Step 5: 2-Oxoadipate + Enzyme N6-(lipoyl)lysine => [Dihydrolipoyllysine-residue succinyltransferase] S-glutaryldihydrolipoyllysine. Reaction R01940: 2-Oxoadipate + Enzyme N6-(lipoyl)lysine <=> [Dihydrolipoyllysine-residue succinyltransferase] S-glutaryldihydrolipoyllysine + CO2 [EC 1.2.4.-]. Catalysed by 2-oxoadipate dehydrogenase E1 component (DHKTD1, K15791). Alternatively: Reaction R13166: 2-Oxoadipate + Thiamin diphosphate <=> 4-Carboxy-1-hydroxybutyryl-ThPP + CO2 [EC 1.2.4.-]. Catalysed by 2-oxoadipate dehydrogenase E1 component (DHKTD1, K15791). Then: Reaction R13167: 4-Carboxy-1-hydroxybutyryl-ThPP + Enzyme N6-(lipoyl)lysine <=> [Dihydrolipoyllysine-residue succinyltransferase] S-glutaryldihydrolipoyllysine + Thiamin diphosphate [EC 1.2.4.-]. Catalysed by 2-oxoadipate dehydrogenase E1 component (DHKTD1, K15791).
Step 6: [Dihydrolipoyllysine-residue succinyltransferase] S-glutaryldihydrolipoyllysine => Glutaryl-CoA. Reaction R02571: Glutaryl-CoA + Enzyme N6-(dihydrolipoyl)lysine <=> CoA + [Dihydrolipoyllysine-residue succinyltransferase] S-glutaryldihydrolipoyllysine [EC 2.3.1.61]. Catalysed by 2-oxoglutarate dehydrogenase E2 component (dihydrolipoamide succinyltransferase) (DLST, sucB, K00658).
- Alternative to steps 5-6: 2-Oxoadipate <=> Glutaryl-CoA. Reaction R01933: 2-Oxoadipate + CoA + NAD+ <=> Glutaryl-CoA + CO2 + NADH + H+ [EC 1.2.1.-]. Catalysed by dihydrolipoyl dehydrogenase (DLD, lpd, K00382); 2-oxoglutarate dehydrogenase E2 component (dihydrolipoamide succinyltransferase) (DLST, sucB, K00658); 2-oxoadipate dehydrogenase E1 component (DHKTD1, K15791).
Step 7: New starting compound: Enzyme N6-(dihydrolipoyl)lysine <=> Enzyme N6-(lipoyl)lysine. Reaction R07618 (DLD), as in step 4 of module M00036.
Step 8: From the product of step 6: Glutaryl-CoA <=> Crotonoyl-CoA. Reaction R02488 (GCDH), as in step 8 of module M00957.
Step 9: Crotonoyl-CoA <=> (S)-3-Hydroxybutanoyl-CoA. Reaction R03026 (paaF, crt, fadJ, fadB, ECHS1, EHHADH, HADHA, MFP2, enoyl-CoA hydratase / 3-hydroxyacyl-CoA dehydrogenase), as in step 26 of module M00087.
Step 10: (S)-3-Hydroxybutanoyl-CoA <=> Acetoacetyl-CoA. Reaction R01975 (HADH, fadJ, fadB, EHHADH, fadN, MFP2, enoyl-CoA hydratase / 3-hydroxyacyl-CoA dehydrogenase), as in step 27 of module M00087.

Citrate cycle (TCA cycle, Krebs cycle) (module M00009):
Step 1: Acetyl-CoA + Oxaloacetate <=> Citrate. Reaction R00351 (CS, prpC, citrate (Re)-synthase, MCSA), as in step 1 of module M00740.
Step 2: Citrate <=> Isocitrate. Reaction R01325 (ACO, acnB, acnA), as in step 11 of module M00173. Then: Reaction R01900 (ACO, acnB, acnA), as in step 10 of module M00173. Alternatively: Reaction R01324 (ACO, acnB, acnA), as in step 2 of module M00010.
Step 3: Isocitrate <=> 2-Oxoglutarate. Reaction R01899 (IDH1), as in step 4 of module M00740. Then: Reaction R00268 (IDH1), as in step 5 of module M00740. Alternatively: Reaction R00267 (IDH1), as in step 9 of module M00173. Alternatively: Reaction R00709 (IDH3), as in step 3 of module M00010.
Step 4: 2-Oxoglutarate + Enzyme N6-(lipoyl)lysine => [Dihydrolipoyllysine-residue succinyltransferase] S-succinyldihydrolipoyllysine. Reaction R00621: 2-Oxoglutarate + Thiamin diphosphate <=> 3-Carboxy-1-hydroxypropyl-ThPP + CO2 [EC 1.2.4.2]. Catalysed by 2-oxoglutarate dehydrogenase E1 component (OGDH, sucA, K00164); multifunctional 2-oxoglutarate metabolism enzyme (kgd, K01616). Then: Reaction R03316: 3-Carboxy-1-hydroxypropyl-ThPP + Enzyme N6-(lipoyl)lysine <=> [Dihydrolipoyllysine-residue succinyltransferase] S-succinyldihydrolipoyllysine + Thiamin diphosphate [EC 1.2.4.2]. Catalysed by 2-oxoglutarate dehydrogenase E1 component (OGDH, sucA, K00164); multifunctional 2-oxoglutarate metabolism enzyme (kgd, K01616). Alternatively: Reaction R01700: 2-Oxoglutarate + Enzyme N6-(lipoyl)lysine <=> [Dihydrolipoyllysine-residue succinyltransferase] S-succinyldihydrolipoyllysine + CO2 [EC 1.2.4.2]. Catalysed by 2-oxoglutarate dehydrogenase E1 component (OGDH, sucA, K00164); multifunctional 2-oxoglutarate metabolism enzyme (kgd, K01616).
Step 5: [Dihydrolipoyllysine-residue succinyltransferase] S-succinyldihydrolipoyllysine => Succinyl-CoA + Enzyme N6-(dihydrolipoyl)lysine. Reaction R02570: Succinyl-CoA + Enzyme N6-(dihydrolipoyl)lysine <=> CoA + [Dihydrolipoyllysine-residue succinyltransferase] S-succinyldihydrolipoyllysine [EC 2.3.1.61]. Catalysed by 2-oxoglutarate dehydrogenase E2 component (dihydrolipoamide succinyltransferase) (DLST, sucB, K00658); multifunctional 2-oxoglutarate metabolism enzyme (kgd, K01616).
Step 6: Enzyme N6-(dihydrolipoyl)lysine <=> Enzyme N6-(lipoyl)lysine. Reaction R07618 (DLD), as in step 4 of module M00036.
- Alternative to steps 4-5: 2-Oxoglutarate <=> Succinyl-CoA. Reaction R01197 (korA, korB, korD, korC), as in step 8 of module M00173.
Step 7: Succinyl-CoA <=> Succinate. Reaction R00405 (sucD, sucC), as in step 7 of module M00173. Alternatively: Reaction R00432: GTP + Succinate + CoA <=> GDP + Orthophosphate + Succinyl-CoA [EC 6.2.1.4]. Catalysed by succinyl-CoA synthetase alpha subunit (LSC1, K01899); succinyl-CoA synthetase beta subunit (LSC2, K01900). Alternatively: Reaction R00727: ITP + Succinate + CoA <=> IDP + Orthophosphate + Succinyl-CoA [EC 6.2.1.4]. Catalysed by succinyl-CoA synthetase alpha subunit (LSC1, K01899); succinyl-CoA synthetase beta subunit (LSC2, K01900). Alternatively: Reaction R10343: Succinyl-CoA + Acetate <=> Acetyl-CoA + Succinate [EC 2.8.3.18]. Catalysed by succinyl-CoA:acetate CoA-transferase (aarC, cat1, K18118).
Step 8: Succinate <=> Fumarate. Reaction R02164 (frdA, SDHA, SDHB, SDHC, SDHD, sdhA, sdhB, sdhC, sdhD, frdB, frdC, frdD, SDH4), as in step 11 of module M00376.
Step 9: Fumarate <=> (S)-Malate. Reaction R01082 (fumD, fumA, fumB, fumC, fumE), as in step 12 of module M00376.
Step 10: (S)-Malate <=> Oxaloacetate. Reaction R00342 (mdh, MDH1, MDH2), as in step 4 of module M00173. Alternatively: Reaction R00361 (mqo), as in step 8 of module M00982.

Petrobactin biosynthesis, spermidine => petrobactin (module M01060):
Step 1: 3-Dehydroshikimate <=> 3,4-Dihydroxybenzoate. Reaction R01627: 3-Dehydroshikimate <=> 3,4-Dihydroxybenzoate + H2O [EC 4.2.1.118]. Catalysed by 3-dehydroshikimate dehydratase (quiC, K09483); 3-dehydroshikimate dehydratase (asbF, K15652); 3-dehydroshikimate dehydratase (quiC1, QA-4, K26400).
Step 2: 3,4-Dihydroxybenzoate <=> (3,4-Dihydroxybenzoyl)adenylate. Reaction R12576: ATP + 3,4-Dihydroxybenzoate <=> Diphosphate + (3,4-Dihydroxybenzoyl)adenylate [EC 6.2.1.62]. Catalysed by 3,4-dihydroxybenzoate---[aryl-carrier protein] ligase (asbC, K24110).
Step 3: (3,4-Dihydroxybenzoyl)adenylate <=> 3,4-Dihydroxybenzoyl-[aryl-carrier protein]. Reaction R12577: (3,4-Dihydroxybenzoyl)adenylate + Aryl-carrier protein <=> AMP + 3,4-Dihydroxybenzoyl-[aryl-carrier protein] [EC 6.2.1.62]. Catalysed by 3,4-dihydroxybenzoate---[aryl-carrier protein] ligase (asbC, K24110).
Step 4: New starting compound: Spermidine + Citrate <=> N-Citryl-spermidine. Reaction R12596: Spermidine + Citrate + ATP <=> N-Citryl-spermidine + AMP + Diphosphate [EC 6.3.2.-]. Catalysed by spermidine-citrate ligase (asbA, K24108).
Step 5: N-Citryl-spermidine <=> N8,N'8-Citryl-bis(spermidine). Reaction R12598: N-Citryl-spermidine + Spermidine + ATP <=> N8,N'8-Citryl-bis(spermidine) + AMP + Diphosphate [EC 6.3.2.-]. Catalysed by 3,4-dihydroxybenzoyl-citryl-spermidine/N-citryl-spermidine--spermidine ligase (asbB, K24109).
Step 6: N8,N'8-Citryl-bis(spermidine) <=> N1-(3,4-Dihydroxybenzoyl)-N8,N'8-citryl-bis(spermidine). Reaction R12600: N8,N'8-Citryl-bis(spermidine) + 3,4-Dihydroxybenzoyl-[aryl-carrier protein] <=> N1-(3,4-Dihydroxybenzoyl)-N8,N'8-citryl-bis(spermidine) + Aryl-carrier protein. Catalysed by petrobactin synthase (asbE, K24112).
Step 7: From the product of step 4: N-Citryl-spermidine + 3,4-Dihydroxybenzoyl-[aryl-carrier protein] <=> N1-(3,4-Dihydroxybenzoyl)-N8-citryl spermidine. Reaction R12597: N-Citryl-spermidine + 3,4-Dihydroxybenzoyl-[aryl-carrier protein] <=> N1-(3,4-Dihydroxybenzoyl)-N8-citryl spermidine + Aryl-carrier protein. Catalysed by petrobactin synthase (asbE, K24112).
Step 8: N1-(3,4-Dihydroxybenzoyl)-N8-citryl spermidine <=> N1-(3,4-Dihydroxybenzoyl)-N8,N'8-citryl-bis(spermidine). Reaction R12599: N1-(3,4-Dihydroxybenzoyl)-N8-citryl spermidine + Spermidine + ATP <=> N1-(3,4-Dihydroxybenzoyl)-N8,N'8-citryl-bis(spermidine) + AMP + Diphosphate [EC 6.3.2.-]. Catalysed by 3,4-dihydroxybenzoyl-citryl-spermidine/N-citryl-spermidine--spermidine ligase (asbB, K24109).
Step 9: N1-(3,4-Dihydroxybenzoyl)-N8,N'8-citryl-bis(spermidine) <=> Petrobactin. Reaction R12601: N1-(3,4-Dihydroxybenzoyl)-N8,N'8-citryl-bis(spermidine) + 3,4-Dihydroxybenzoyl-[aryl-carrier protein] <=> Petrobactin + Aryl-carrier protein. Catalysed by petrobactin synthase (asbE, K24112).

Deferoxamine biosynthesis, lysine => deferoxamine E/B (module M01053):
Step 1: L-Lysine <=> Cadaverine. Reaction R00462 (ldcC, desA), as in step 1 of module M00956.
Step 2: Cadaverine <=> N-Hydroxycadaverine. Reaction R13598: Cadaverine + FADH2 + Oxygen <=> N-Hydroxycadaverine + FAD + H2O [EC 1.14.13.-]. Catalysed by putrescine/cadaverine/1,3-diaminopropane N-hydroxylase (alcA, pubA, K27501).
Step 3: N-Hydroxycadaverine <=> N1-Hydroxy-N1-succinylcadaverine. Reaction R13599: N-Hydroxycadaverine + Succinyl-CoA <=> N1-Hydroxy-N1-succinylcadaverine + CoA [EC 2.3.1.-]. Catalysed by hydroxycadaverine acyltransferase (desC, K28683).
Step 4: N1-Hydroxy-N1-succinylcadaverine <=> Desferrioxamine G1. Reaction R13601: 3 N1-Hydroxy-N1-succinylcadaverine + ATP <=> Desferrioxamine G1 + Diphosphate + AMP + H2O [EC 6.3.2.-]. Catalysed by desferrioxamine E synthetase (desD, K28684).
Step 5: Desferrioxamine G1 <=> Desferrioxamine E. Reaction R13602: Desferrioxamine G1 + ATP <=> Desferrioxamine E + Diphosphate + AMP [EC 2.3.1.-]. Catalysed by desferrioxamine E synthetase (desD, K28684).
Step 6: From the product of step 2: N-Hydroxycadaverine <=> N-Hydroxy-N-acetylcadaverine. Reaction R13600: N-Hydroxycadaverine + Acetyl-CoA <=> N-Hydroxy-N-acetylcadaverine + CoA. Catalysed by hydroxycadaverine acyltransferase (desC, K28683).
Step 7: N-Hydroxy-N-acetylcadaverine + N1-Hydroxy-N1-succinylcadaverine <=> Deferoxamine. Reaction R13603: N-Hydroxy-N-acetylcadaverine + 2 N1-Hydroxy-N1-succinylcadaverine + ATP <=> Deferoxamine + Diphosphate + AMP + H2O.

Staphyloxanthin biosynthesis, bacteria, farnesyl-PP => staphyloxanthin (module M01038):
Step 1: trans,trans-Farnesyl diphosphate <=> Presqualene diphosphate. Reaction R00702 (FDFT1, crtM), as in step 1 of module M00102.
Step 2: Presqualene diphosphate <=> 4,4'-Diapophytoene. Reaction R09793: Presqualene diphosphate <=> 4,4'-Diapophytoene + Diphosphate [EC 2.5.1.96]. Catalysed by 4,4'-diapophytoene synthase (crtM, K10208).
Step 3: 4,4'-Diapophytoene <=> 4,4'-Diaponeurosporene. Reaction R07653: 4,4'-Diapophytoene + 3 FAD <=> 4,4'-Diaponeurosporene + 3 FADH2 [EC 1.3.8.2]. Catalysed by 4,4'-diapophytoene desaturase (crtN, K10209).
Step 4: 4,4'-Diaponeurosporene <=> 4,4'-Diaponeurosporen-4-al. Reaction R09727: 4,4'-Diaponeurosporene + 2 Reduced acceptor + 2 Oxygen <=> 4,4'-Diaponeurosporen-4-al + 2 Acceptor + 3 H2O [EC 1.14.99.44]. Catalysed by diapolycopene oxygenase (crtP, K10210).
Step 5: 4,4'-Diaponeurosporen-4-al <=> 4,4'-Diaponeurosporenic acid. Reaction R09728: 4,4'-Diaponeurosporen-4-al + Reduced acceptor + Oxygen <=> 4,4'-Diaponeurosporenic acid + Acceptor + H2O [EC 1.2.99.-]. Catalysed by 4,4'-diapolycopenoate synthase / 4,4'-diaponeurosporenal dehydrogenase (crtNc, aldH, K25072); diapolycopene oxygenase (crtP, K10210).
Step 6: Reaction R07655: 4,4'-Diaponeurosporenic acid <=> Glucosyl-4,4'-diaponeurosporenoate [EC 2.4.1.-]. Catalysed by 4,4'-diaponeurosporenoate glycosyltransferase (crtQ, K10211).
Step 7: Reaction R07656: Glucosyl-4,4'-diaponeurosporenoate <=> Staphyloxanthin [EC 2.3.1.-]. Catalysed by glycosyl-4,4'-diaponeurosporenoate acyltransferase (crtO, K10212).

Strychnine biosynthesis, geissoschizine => strychnine (module M00980):
Step 1: (19E)-Geissoschizine <=> 3,17-Didehydrostemmadenine. Reaction R13342 (GO), as in step 1 of module M00965.
Step 2: 3,17-Didehydrostemmadenine <=> 17-Dehydropreakuammicine. Reaction R13329: 3,17-Didehydrostemmadenine <=> 17-Dehydropreakuammicine + H+ [EC 1.14.19.80]. Catalysed by (19E)-geissoschizine oxidase (GO, K27780).
Step 3: 17-Dehydropreakuammicine <=> Norfluorocurarine. Reaction R13330: 17-Dehydropreakuammicine + H2O <=> Norfluorocurarine + Methanol + CO2 [EC 3.1.1.123]. Catalysed by dehydropreakuammicine esterase (NS, K27781).
Step 4: Norfluorocurarine <=> 18-Hydroxynorfluorocurarine. Reaction R13332: Norfluorocurarine + [Reduced NADPH---hemoprotein reductase] + Oxygen <=> 18-Hydroxynorfluorocurarine + [Oxidized NADPH---hemoprotein reductase] + H2O [EC 1.14.14.188]. Catalysed by norfluorocurarine 18-hydroxylase (NO, K27782).
Step 5: 18-Hydroxynorfluorocurarine <=> Wieland-Gumlich aldehyde. Reaction R13333: 18-Hydroxynorfluorocurarine + NADPH + H+ <=> Wieland-Gumlich aldehyde + NADP+ [EC 1.5.1.57]. Catalysed by 18-hydroxynorfluorocurarine reductase (WS, K27783).
Step 6: Wieland-Gumlich aldehyde <=> Prestrychnine. Reaction R13334: Wieland-Gumlich aldehyde + Malonyl-CoA <=> Prestrychnine + CoA [EC 2.3.1.325]. Catalysed by 17,18-epoxy-17-hydroxycur-19-ene N-malonyltransferase (AT, K27784).
Step 7: Prestrychnine => Strychnine. Reaction R13336: Prestrychnine <=> Strychnine + CO2 + H2O. Non-enzymatic.

Aetokthonotoxin biosynthesis, tryptophan => aetokthonotoxin (module M01073):
Step 1: L-Tryptophan <=> 5-Bromo-L-tryptophan. Reaction R13631: L-Tryptophan + NADPH + Bromide + Oxygen + H+ <=> 5-Bromo-L-tryptophan + NADP+ + 2 H2O [EC 1.14.19.82]. Catalysed by tryptophan 5-brominase (NADPH) (aetF, K28723); tryptophan 5-brominase (NADPH) (sktB, K28724).
Step 2: 5-Bromo-L-tryptophan <=> 5,7-Dibromo-L-tryptophan. Reaction R13744: 5-Bromo-L-tryptophan + NADPH + Bromide + Oxygen + H+ <=> 5,7-Dibromo-L-tryptophan + NADP+ + 2 H2O. Catalysed by tryptophan 5-brominase (NADPH) (aetF, K28723).
Step 3: 5,7-Dibromo-L-tryptophan <=> 5,7-Dibromoindole-3-carbonitrile. Reaction R13747: 5,7-Dibromo-L-tryptophan + Oxygen <=> 5,7-Dibromoindole-3-carbonitrile + Glycolate + H2O. Catalysed by 5,7-dibromoindole-3-carbonitrile synthase (aetD, K29228).
Step 4: From the product of step 1: 5-Bromo-L-tryptophan <=> 5-Bromoindole. Reaction R13745: 5-Bromo-L-tryptophan + H2O <=> 5-Bromoindole + Pyruvate + Ammonia [EC 4.1.99.-]. Catalysed by 5-bromo-tryptophanase (aetE, K29229).
Step 5: 5-Bromoindole <=> 2,3,5-Tribromoindole. Reaction R13746: 5-Bromoindole + 2 Bromide + 2 FADH2 + 2 Oxygen + 2 H+ <=> 2,3,5-Tribromoindole + 2 FAD + 4 H2O [EC 1.14.19.-]. Catalysed by 5-bromoindole 2,3-dibrominase (aetA, K29230).
Step 6: Reaction R13748: 5,7-Dibromoindole-3-carbonitrile + 2,3,5-Tribromoindole <=> Aetokthonotoxin. Catalysed by aetokthonotoxin synthase (aetB, K29231).

Fusarinine C biosynthesis, ornithine => fusarinine C (module M01071):
Step 1: Reaction R13751: (R)-Mevalonate <=> Mevalonyl-CoA. Catalysed by mevalonyl-CoA ligase (SIDI, K22149).
Step 2: Mevalonyl-CoA <=> Anhydromevalonyl-CoA. Reaction R13752: Mevalonyl-CoA <=> Anhydromevalonyl-CoA + H2O. Catalysed by mevalonyl-CoA hydratase (SIDH, K22150).
Step 3: New starting compound: L-Ornithine <=> N5-Hydroxy-L-ornithine. Reaction R10790: L-Ornithine + NADH + H+ + Oxygen <=> N5-Hydroxy-L-ornithine + NAD+ + H2O [EC 1.14.13.196]. Catalysed by L-ornithine N5-monooxygenase (pvdA, SIDA, K10531). Alternatively: Reaction R10789: L-Ornithine + NADPH + H+ + Oxygen <=> N5-Hydroxy-L-ornithine + NADP+ + H2O [EC 1.14.13.195, 1.14.13.196]. Catalysed by L-ornithine N5-monooxygenase (pvdA, SIDA, K10531).
Step 4: Anhydromevalonyl-CoA + N5-Hydroxy-L-ornithine <=> N5-Anhydromevalonyl-N5-hydroxy-L-ornithine. Reaction R13753: N5-Hydroxy-L-ornithine + Anhydromevalonyl-CoA <=> N5-Anhydromevalonyl-N5-hydroxy-L-ornithine + CoA [EC 2.3.1.-]. Catalysed by N5-hydroxy-L-ornithine N5-transacylase (SIDF, K22151).
Step 5: N5-Anhydromevalonyl-N5-hydroxy-L-ornithine <=> Fusarinine C. Reaction R13754: 3 N5-Anhydromevalonyl-N5-hydroxy-L-ornithine <=> Fusarinine C. Catalysed by fusarinine C synthase (SIDD, K22152).

Guanitoxin biosynthesis, arginine => guanitoxin (module M01067):
Step 1: L-Arginine <=> (2S,4S)-4-Hydroxy-L-arginine. Reaction R13739: L-Arginine + Oxygen <=> (2S,4S)-4-Hydroxy-L-arginine [EC 1.14.-.-]. Catalysed by L-arginine 4-hydroxylase (gntB, K29190).
Step 2: (2S,4S)-4-Hydroxy-L-arginine <=> L-Enduracididine. Reaction R13740: (2S,4S)-4-Hydroxy-L-arginine <=> L-Enduracididine + H2O [EC 4.2.1.-]. Catalysed by 4-hydroxy-L-arginine cyclase (gntC, K29191).
Step 3: L-Enduracididine <=> (3S)-3-Hydroxy-L-enduracididine. Reaction R10413: L-Enduracididine + 2-Oxoglutarate + Oxygen <=> (3S)-3-Hydroxy-L-enduracididine + Succinate + CO2 [EC 1.14.11.40]. Enzyme: enduracididine beta-hydroxylase.
Step 4: Reaction R13741: (3S)-3-Hydroxy-L-enduracididine <=> Preguanitoxin. Catalysed by 3-hydroxy-L-enduracididine aldolase (gntG, K29192); guanitoxin biosynthesis transaminase (gntE, K29193); guanitoxin biosynthesis N-methyltransferase (gntF, K29194).
Step 5: Preguanitoxin <=> Preguanitoxin N-oxide. Reaction R13742: Preguanitoxin + Oxygen + NADPH + H+ <=> Preguanitoxin N-oxide + NADP+ + H2O [EC 1.14.13.-]. Catalysed by preguanitoxin N-hydroxylase (gntA, K29195).
Step 6: Reaction R13743: Preguanitoxin N-oxide <=> Anatoxin a(s). Catalysed by preguanitoxin-N-oxide kinase (gntI, K29196); guanitoxin biosynthesis O-methyltransferase (gntJ, K29197).

Sulfoquinovose degradation, beta-sulfoquinovose => isethionate (module M01052):
Step 1: Reaction R10765: 6-Sulfo-beta-D-quinovose <=> 6-Deoxy-6-sulfo-D-fructose [EC 5.3.1.31]. Catalysed by sulfoquinovose isomerase (yihS, K18479); sulfoquinovose isomerase (sqvD, K28652).
Step 2: 6-Deoxy-6-sulfo-D-fructose <=> 4-Deoxy-4-sulfo-D-erythrose + D-Xylulose 5-phosphate. Reaction R13000: 6-Deoxy-6-sulfo-D-fructose + D-Glyceraldehyde 3-phosphate <=> D-Xylulose 5-phosphate + 4-Deoxy-4-sulfo-D-erythrose [EC 2.2.1.15]. Catalysed by 6-deoxy-6-sulfo-D-fructose transketolase subunit SqwG (sqwG, K28644); 6-deoxy-6-sulfo-D-fructose transketolase subunit SqwH (sqwH, K28645).
Step 3: Reaction R13008: 4-Deoxy-4-sulfo-D-erythrose <=> 4-Deoxy-4-sulfo-D-erythrulose [EC 5.3.1.37]. Catalysed by 4-deoxy-4-sulfo-D-erythrose isomerase (sqwI, K28646).
Step 4: 4-Deoxy-4-sulfo-D-erythrulose <=> Sulfoacetaldehyde + D-Xylulose 5-phosphate. Reaction R13001: 4-Deoxy-4-sulfo-D-erythrulose + D-Glyceraldehyde 3-phosphate <=> D-Xylulose 5-phosphate + Sulfoacetaldehyde [EC 2.2.1.15]. Catalysed by 6-deoxy-6-sulfo-D-fructose transketolase subunit SqwG (sqwG, K28644); 6-deoxy-6-sulfo-D-fructose transketolase subunit SqwH (sqwH, K28645).
Step 5: Sulfoacetaldehyde <=> 2-Hydroxyethanesulfonate. Reaction R13009: 2-Hydroxyethanesulfonate + NAD+ <=> Sulfoacetaldehyde + NADH + H+ [EC 1.1.1.433]. Catalysed by sulfoacetaldehyde reductase (NADH) (sarD, tauF, K25985).

Sulfoquinovose degradation, sulfoglycolytic Embden-Meyerhof pathway, beta-sulfoquinovose => (S)-DHPS (module M01049):
Step 1: 6-Sulfo-beta-D-quinovose <=> 6-Deoxy-6-sulfo-D-fructose. Reaction R10765 (yihS, sqvD), as in step 1 of module M01052.
Step 2: 6-Deoxy-6-sulfo-D-fructose <=> 6-Deoxy-6-sulfo-D-fructose 1-phosphate. Reaction R10970: ATP + 6-Deoxy-6-sulfo-D-fructose <=> ADP + 6-Deoxy-6-sulfo-D-fructose 1-phosphate [EC 2.7.1.184]. Catalysed by sulfofructose kinase (yihV, K18478).
Step 3: 6-Deoxy-6-sulfo-D-fructose 1-phosphate <=> (2S)-3-Sulfolactaldehyde. Reaction R10760: 6-Deoxy-6-sulfo-D-fructose 1-phosphate <=> Glycerone phosphate + (2S)-3-Sulfolactaldehyde [EC 4.1.2.57]. Catalysed by sulfofructosephosphate aldolase (yihT, K01671).
Step 4: (2S)-3-Sulfolactaldehyde <=> (2S)-2,3-Dihydroxypropane-1-sulfonate. Reaction R10719: (2S)-2,3-Dihydroxypropane-1-sulfonate + NAD+ <=> (2S)-3-Sulfolactaldehyde + NADH + H+ [EC 1.1.1.373]. Catalysed by 4-hydroxybutyrate dehydrogenase / sulfolactaldehyde 3-reductase (yihU, K08318).

Molting hormone biosynthesis, insects, 2,22,25-trideoxyecdysone => ecdysone => 20-hydroxyecdysone (module M01013):
Step 1: Reaction R08133: 2,22,25-Trideoxyecdysone <=> 2,22-Dideoxyecdysone [EC 1.14.-.-]. Catalysed by ecdysteroid 25-hydroxylase (PHM, CYP306A1, K10720).
Step 2: 2,22-Dideoxyecdysone <=> 2-Deoxyecdysone. Reaction R08134: 2,22-Dideoxyecdysone + Oxygen + 2 Reduced adrenal ferredoxin + 2 H+ <=> 2-Deoxyecdysone + 2 Oxidized adrenal ferredoxin + H2O [EC 1.14.15.44, 1.14.-.-]. Catalysed by 3-dehydro-2,22-dideoxyecdysone 22-hydroxylase (DIB, CYP302A1, K10721).
Step 3: Reaction R08135: 2-Deoxyecdysone <=> Ecdysone [EC 1.14.-.-]. Catalysed by ecdysteroid 2-hydroxylase (SAD, CYP315A1, K10722).
Step 4: Ecdysone <=> 20-Hydroxyecdysone. Reaction R02374: Ecdysone + Reduced acceptor + Oxygen <=> 20-Hydroxyecdysone + Acceptor + H2O [EC 1.14.99.22]. Catalysed by ecdysone 20-monooxygenase (SHD, CYP314A1, K10723).

PQS (Pseudomonas quinolone signal) degradation, HHQ => PQS => anthranilate (module M01066):
Step 1: 2-Heptyl-4(1H)-quinolone <=> 2-Heptyl-3-hydroxy-quinolone. Reaction R10467: 2-Heptyl-4(1H)-quinolone + NADH + H+ + Oxygen <=> 2-Heptyl-3-hydroxy-quinolone + NAD+ + H2O [EC 1.14.13.182]. Catalysed by 2-heptyl-3-hydroxy-4(1H)-quinolone synthase (pqsH, K17940); 2-heptyl-3-hydroxy-4(1H)-quinolone synthase (aqdB, K29171).
Step 2: 2-Heptyl-3-hydroxy-quinolone <=> N-Octanoylanthranilate. Reaction R13727: 2-Heptyl-3-hydroxy-quinolone + Oxygen <=> N-Octanoylanthranilate + CO [EC 1.13.11.-]. Catalysed by 2-heptyl-3-hydroxy-4(1H)-quinolone dioxygenase (aqdC, K29172).
